Possible Mus musculus genes, matched automatically to the figure's text: Muc1, oh, Hif1a, Vhl, mct1

Caption: MUC1 modulates the overall metabolic flux to decrease the cellular levels of 2-ketoglutarate (2-KG), while increasing succinate levels. 2-KG is a substrate for prolyl hydroxylases (PHDs), whereas succinate is an inhibitor. PHDs cause proline hydroxylation of HIF-1α and mark it for proteasomal degradation. Hence, the net result of MUC1 expression is an increased stability of HIF-1α. MUC1 also facilitates transcriptional activity of HIF-1α by recruiting p300, a co-activator for HIF-1α, to the transcriptional complexes at glycolytic gene promoters in a hypoxia-dependent fashion. Abbreviations include the following: prolyl hydroxylase domain-containing protein (PHD), von Hippel-Lindau tumor suppressor (VHL), hypoxia inducible factor 1, alpha subunit (HIF-1α), Ubiquitin (Ub), glucose transporter1 (GLUT1), pentose phosphate pathway (PPP), and monocarboxylate transporter (MCT).
Paper: MUC1: A Novel Metabolic Master Regulator. Kamiya Mehla, et al. Biochim Biophys Acta. ;1845(2):126-135. PMC4045475, F2
Pathway figure: MUC1: A Novel Metabolic Master Regulator
